Type: protein
Organism: Homo sapiens

Curated causal relations that act on it:
- MARCHF8 (E3 ubiquitin-protein ligase MARCHF8) destabilizes [this protein] by polyubiquitination.
  Evidence (PMID 21757542; Homo sapiens, HeLa cell): Taken together, these findings demonstrate that MARCH8 directly ubiquitinates CD98, and this likely leads to its routing to late endosomes for degradation.

Regulated entity: SLC3A2
Identifier: P08195
Protein name: Amino acid transporter heavy chain SLC3A2